Curated chemical-gene interactions, Comparative Toxicogenomics Database
Organism: Homo sapiens

The compound results in decreased expression of protein:
- AR (PMID 25669987)

Effects on cell and tissue processes:
- the compound inhibits the reaction [Dihydrotestosterone results in increased cell population proliferation], in Prostate, Cell Line, Tumor (PMID 25669987)
- the compound results in decreased cell population proliferation, in Prostate, Cell Line, Tumor (PMID 25669987)

Compound: 2,2-bis(4-(2,3-dihydroxypropoxy)phenyl)propane (MeSH C422413)
